The Light-driven Anion-translocating Molecular Machine (LAMM) Family (TC 3.F.1)

Transporter Classification Database family. Class 3: Primary Active Transporters; subclass 3.F: .

The Light-driven Anion-translocating Molecular Machine (LAMM) Family

New designs of light-driven anion-translocating molecular machines that do not involve conformational changes have been described (Qu et al. 2025). In the designed structures, the dramatic redistribution of positive charge from the electron acceptor to the donor moiety in the dipolar cation dye is driven by excited-state intramolecular charge transfer (ESICT). This shifts the anion binding site to the opposite side of the molecule, facilitating a fast and directional ion motion. The continuous reversible cycle arises from the fact that the forward motion occurs during the excited-state lifetime on the high-energy potential energy surface, whereas the reverse reaction proceeds on the ground-state potential energy surface. Thus, the light quanta not only provide the energy source but also serve as the factor that drives the ion in the specified direction.The unexpected observation about the anomalous dual-emission behavior of various phosphonium and pyridinium salts in nonpolar solvents has prompted the proposal of such a photoinduced counterion migration mechanism.

Unlike the ultrafast ESICT process, which occurs on a subpicosecond time scale, the appearance of a strongly Stokes-shifted emission band ─ attributed to anion translocation ─ is observed over tens to hundreds of picoseconds. Furthermore, it was shown that the increase in ion radius results in the retardation of anion motion, which can be adequately explained by the proposed mechanism. The interpretation of ion motion as a relaxation process toward electrostatic equilibrium is supported by the observed monoexponential decay of the spectral response function C(t) that is commonly used to describe the dynamics of solvent relaxations. Based on C(t) analysis, the dependence of the motion rate on the temperature and solvent viscosity demonstrated the absence of significant energy barriers during the process. Through structural modification of functional groups, the appended photoinduced intramolecular proton-transfer group anchored on the donor side enhances the efficiency of ion translocation.

Qu et al. 2025 summarized recent reports on photoinduced counterion migration and highlight its potential for enabling transmembrane ion transport. Although challenges in future practical applications still need to be addressed, the core principle of modulating the directionality of anion migration along the dipolar cationic backbone via ESICT offers a promising opportunity for a concise and general design strategy for molecular machines that simulate the active translocation of ions in biological systems.

Compared with natural membrane proteins, artificial ion transport systems across membranes have advantages in terms of structural simplicity, stability and cost-effectiveness. The review by Liu et al. 2025 outlines recent advances in artificial molecular machines to mimic the ion transport function of natural membrane proteins and achieve efficient and selective transmembrane transport. Different types of molecular machine-based transmembrane ion transport systems, such as unimolecular transmembrane ion transport systems, polymer transmembrane ion transport systems and supramolecular transmembrane ion transport systems, are analyzed to explore their potential applications in lipid bilayers. Subsequently, the challenges and future directions of molecular machines in regulating transmembrane ion transport are discussed (Liu et al. 2025).